Marantodes pumilum (MP)’s effects in the female reproductive system based on in vitro and in vivo studies
The Pharmacological Potential of Marantodes pumilum: A Comprehensive Review of Its Medicinal Properties. Siti Hajar Adam, et al. Int J Mol Sci. 2025 Jul;26(13). PMC12249507, F3

Proposed mechanism of Marantodes pumilum (MP)’s effects in the female reproductive system based on in vitro and in vivo studies. The diagram illustrates how MP extracts influence uterine contractility, ovarian function, and reproductive hormone pathways through modulation of various cellular targets and signalling cascades. ↑ indicates upregulation or increased activity. Abbreviations: AQP, aquaporin; PCNA, proliferating cell nuclear antigen; SERCA, sarco(endo)plasmic reticulum calcium-ATPases; Gα, G protein α; Gβ, G protein β; IP3K, inositol-1,4,5-trisphosphate 3-kinase; OTR, oxytocin-R antibody; PGF2A, prostaglandin (PGF)2α receptor; MAChR, muscarinic acetylcholine receptor
